MNXR121567: alpha-N-acetylneuraminate alpha-2,8-sialyltransferase

Reaction: CMP (MNXM1103302) + a ganglioside GT3 (d18:1(4E)) (MNXM730984) = CMP-N-acetyl-beta-neuraminate (MNXM1103953) + a ganglioside GD3 (d18:1(4E)) (MNXM730360)
Not balanced or not checked.
Compounds:
- CMP (MNXM1103302; chebi:60377), C9H12N3O8P, charge -2, SMILES NC1=NC(=O)N([C@@H]2O[C@H](COP(=O)([O-])[O-])[C@@H](O)[C@H]2O)C=C1
- a ganglioside GT3 (d18:1(4E)) (MNXM730984; chebi:78438), C64H104N4O37*, charge -3, SMILES [*]C(=O)N[C@@H](CO[C@@H]1O[C@H](CO)[C@@H](O[C@@H]2O[C@H](CO)[C@H](O)[C@H](O[C@]3(C(=O)[O-])C[C@H](O)[C@@H](NC(C)=O)[C@H]([C@H](O)[C@@H](CO)O[C@]4(C(=O)[O-])C[C@H](O)[C@@H](NC(C)=O)[C@H]([C@H](O)[C@@H](CO)O[C@]5(C(=O)[O-])C[C@H](O)[C@@H](NC(C)=O)[C@H]([C@H](O)[C@H](O)CO)O5)O4)O3)[C@H]2O)[C@H](O)[C@H]1O)[C@H](O)/C=C/CCCCCCCCCCCCC
- CMP-N-acetyl-beta-neuraminate (MNXM1103953; chebi:57812), C20H29N4O16P, charge -2, SMILES CC(=O)N[C@H]1[C@H]([C@H](O)[C@H](O)CO)O[C@](OP(=O)([O-])OC[C@H]2O[C@@H](N3C=CC(N)=NC3=O)[C@H](O)[C@@H]2O)(C(=O)[O-])C[C@@H]1O
- a ganglioside GD3 (d18:1(4E)) (MNXM730360; chebi:78436), C53H88N3O29*, charge -2, SMILES [*]C(=O)N[C@@H](CO[C@@H]1O[C@H](CO)[C@@H](O[C@@H]2O[C@H](CO)[C@H](O)[C@H](O[C@]3(C(=O)[O-])C[C@H](O)[C@@H](NC(C)=O)[C@H]([C@H](O)[C@@H](CO)O[C@]4(C(=O)[O-])C[C@H](O)[C@@H](NC(C)=O)[C@H]([C@H](O)[C@H](O)CO)O4)O3)[C@H]2O)[C@H](O)[C@H]1O)[C@H](O)/C=C/CCCCCCCCCCCCC
EC numbers: 2.4.3.8 (alpha-N-acetylneuraminate alpha-2,8-sialyltransferase)

The same reaction in each source database:
- MetaCyc RXN-18285: CMP-N-acetyl-beta-neuraminate + a ganglioside GD3 => a ganglioside GT3 + CMP + H+
- Rhea 41764: a ganglioside GD3 (d18:1(4E)) + CMP-N-acetyl-beta-neuraminate = a ganglioside GT3 (d18:1(4E)) + CMP + H(+)
- ModelSEED rxn43984: CMP-N-acetylneuraminate + GD3 = CMP + H+ + NeuAc-alpha2->8NeuAc-alpha2->8NeuAc2->3LacCer
